A compound

Properties:
  Formula: C5H8O3
  Exact mass: 116.0473
  Mol weight: 116.12

Reactions:
  5-Aminopentanoate + 2-Oxoglutarate <=> this compound + L-Glutamate (R02274, EC 2.6.1.48)
  this compound + NAD+ + H2O <=> Glutarate + NADH + H+ (R02401, EC 1.2.1.20)
  5-Hydroxypentanoate + NAD+ <=> this compound + NADH + H+ (R10981, EC 1.1.1.-)
  this compound + NADP+ + H2O <=> Glutarate + NADPH + H+ (R10982, EC 1.2.1.-)

Pathways:
  Lysine degradation (map00310)
  Metabolic pathways (map01100)
  Microbial metabolism in diverse environments (map01120)

Modules:
  Lysine degradation, bacteria, L-lysine => succinate (M00956)
  Lysine degradation, bacteria, L-lysine => glutarate => succinate/acetyl-CoA (M00957)

Classification:
  Lipids > FA  Fatty acyls > FA01 Fatty Acids and Conjugates > FA0106 Oxo fatty acids

The compound described above: 5-Oxopentanoate
KEGG compound C03273
Also called: Glutarate semialdehyde; 5-Oxopentanoic acid

Cross-references:
  CAS: 5746-02-1
  PubChem: 6134
  ChEBI: 16120 39153
  LIPIDMAPS: LMFA01060161
  J-GLOBAL: J135.882K
